MNXR146701: UDP-glucuronosyltransferase 1-10 precursor, microsomal

Reaction: UDP (MNXM1102128) + testosterone 17-O-(beta-D-glucuronate) (MNXM1104136) + H(+) (MNXM1) = UDP-alpha-D-glucuronate (MNXM1104890) + testosterone (MNXM1363892)
Mass and charge balanced.
Compounds:
- UDP (MNXM1102128; chebi:58223), C9H11N2O12P2, charge -3, SMILES O=C1C=CN([C@@H]2O[C@H](COP(=O)([O-])OP(=O)([O-])[O-])[C@@H](O)[C@H]2O)C(=O)N1
- testosterone 17-O-(beta-D-glucuronate) (MNXM1104136; chebi:136639), C25H35O8, charge -1, SMILES C[C@]12CC[C@H]3[C@@H](CCC4=CC(=O)CC[C@@]43C)[C@@H]1CC[C@@H]2O[C@@H]1O[C@H](C(=O)[O-])[C@@H](O)[C@H](O)[C@H]1O
- H(+) (MNXM1; mnx:PROTON), H, charge 1, SMILES [H+]
- UDP-alpha-D-glucuronate (MNXM1104890; chebi:58052), C15H19N2O18P2, charge -3, SMILES O=C1C=CN([C@@H]2O[C@H](COP(=O)([O-])OP(=O)([O-])O[C@H]3O[C@H](C(=O)[O-])[C@@H](O)[C@H](O)[C@H]3O)[C@@H](O)[C@H]2O)C(=O)N1
- testosterone (MNXM1363892; chebi:17347), C19H28O2, charge 0, SMILES C[C@]12CC[C@H]3[C@@H](CCC4=CC(=O)CC[C@@]43C)[C@@H]1CC[C@@H]2O
EC numbers: 2.4.1.17 (glucuronosyltransferase)

The same reaction in each source database:
- BiGG UGT1A4r (UDP-glucuronosyltransferase 1-10 precursor, microsomal): Testosterone 3-glucosiduronic acid + UDP C9H11N2O12P2 = Tststerone c + UDP-D-glucuronate
- KEGG R02502 (17beta-hydroxysteroid UDP-glucuronosyltransferase): Testosterone + UDP-glucuronate <=> Testosterone glucuronide + UDP
- Rhea 52456: testosterone + UDP-alpha-D-glucuronate = testosterone 17-O-(beta-D-glucuronate) + UDP + H(+)
- SABIO-RK 2430: UDPglucuronate + Testosterone = UDP + Testosterone glucuronide
- ModelSEED rxn01812 (17beta-hydroxysteroid UDP-glucuronosyltransferase; R02502): UDPglucuronate + Testosterone = UDP + Testosterone glucuronide
- VMH UGT1A4r: testosterone + UDP-D-glucuronate => UDP + testosterone 3-glucosiduronic acid
